ALS
Mus musculus, PhosphoSitePlus disease-associated sites

Proteins with changes both ways (1):
- Met (met proto-oncogene, receptor tyrosine kinase): Y1233-p increased; Y1232-p increased; Y1228-p increased; S983-p decreased; PMID 19595710
